Organism: Methylobacterium sp. (strain 4-46)

Member: Lipoprotein signal peptidase, gene lspA (M446_2219), UniProt B0UDF9, EC 3.4.23.36
  Release of signal peptides from bacterial membrane prolipoproteins. Hydrolyzes -Xaa-Yaa-Zaa-|-(S,diacylglyceryl)Cys-, in which Xaa is hydrophobic (preferably Leu), and Yaa (Ala or Ser) and Zaa (Gly or Ala) have small, neutral side chains.
  Location: Cell inner membrane; Multi-pass membrane protein
  Function: This protein specifically catalyzes the removal of signal peptides from prolipoproteins.
  Evidence for the pathway: by sequence model

Pathway: lipoprotein biosynthesis (signal peptide cleavage) (protein modification) in Methylobacterium sp. (strain 4-46).
